nonan-1-ol + hexadecanoyl-CoA = nonyl hexadecanoate + CoA
Rhea reaction RHEA:44112

Left side:
- nonan-1-ol: CHEBI:35986; formula C9H20O, charge 0; SMILES CCCCCCCCCO
- hexadecanoyl-CoA [palmitoyl-CoA(4−)]: CHEBI:57379; formula C37H62N7O17P3S, charge -4; SMILES CCCCCCCCCCCCCCCC(=O)SCCNC(=O)CCNC(=O)[C@H](O)C(C)(C)COP(=O)([O-])OP(=O)([O-])OC[C@H]1O[C@@H](n2cnc3c(N)ncnc32)[C@H](O)[C@@H]1OP(=O)([O-])[O-]
Right side:
- nonyl hexadecanoate [nonyl palmitate]: CHEBI:84062; formula C25H50O2, charge 0; SMILES CCCCCCCCCCCCCCCC(=O)OCCCCCCCCC
- CoA [coenzyme A(4−)]: CHEBI:57287; formula C21H32N7O16P3S, charge -4; SMILES CC(C)(COP(=O)([O-])OP(=O)([O-])OC[C@H]1O[C@@H](n2cnc3c(N)ncnc32)[C@H](O)[C@@H]1OP(=O)([O-])[O-])[C@@H](O)C(=O)NCCC(=O)NCCS
Reaction SMILES (left to right): CCCCCCCCCO.CCCCCCCCCCCCCCCC(=O)SCCNC(=O)CCNC(=O)[C@H](O)C(C)(C)COP(=O)([O-])OP(=O)([O-])OC[C@H]1O[C@@H](N2C=NC3=C2N=CN=C3N)[C@H](O)[C@@H]1OP(=O)([O-])[O-]>>CCCCCCCCCCCCCCCC(=O)OCCCCCCCCC.CC(C)(COP(=O)([O-])OP(=O)([O-])OC[C@H]1O[C@@H](N2C=NC3=C2N=CN=C3N)[C@H](O)[C@@H]1OP(=O)([O-])[O-])[C@@H](O)C(=O)NCCC(=O)NCCS
Status: approved, chemically balanced.

Enzymes curated in Swiss-Prot (1 proteins, 1 organisms):
- Mycobacterium tuberculosis (strain ATCC 25618 / H37Rv): papA5, Phthiocerol/phthiodiolone dimycocerosyl transferase (P9WIN5; physiological direction left-to-right; experimental; PMID:15070765)

Literature: PMID:15070765
